Curated chemical-gene interactions, Comparative Toxicogenomics Database
Organism: Homo sapiens

Interactions in context:
- SLC10A1 protein results in increased uptake of the compound (PMID 34079822)
- Sodium deficiency inhibits the reaction [SLC10A1 protein results in increased uptake of the compound] (PMID 34079822)
- SLC10A2 protein results in increased uptake of the compound (PMID 34079822)
- Sodium deficiency inhibits the reaction [SLC10A2 protein results in increased uptake of the compound] (PMID 34079822)

Compound: cholylsarcosine (MeSH C061997)
